The Ignicoccus Outer Membrane α-helical Porin (I-OMP) Family (TC 1.A.63)
============================================================

Transporter Classification Database family. Class 1: Channels/Pores; subclass 1.A: α-Type Channels.

The membrane protein Imp1227 (Ignicoccus outer membrane protein; Imp1227) is the main protein constituent of the unique outer sheath of the hyperthermophilic, chemolithoautotrophic Archaeum Ignicoccus hospitalis. This outer sheath is the so far only known example for an asymmetric bilayer among the Archaea and is named 'outer membrane'. With its molecular mass of only 6.23 kDa (85 aas), Imp1227 is found to be incorporated into the outer membrane in the form of large, stable complexes. When separated by SDS-PAGE, they exhibit apparent masses of about 150, 50, 45 and 35 kDa. Dissociation into the monomeric form is achieved by treatment with SDS-containing solutions at temperatures at or above 113 degrees C. Electron micrographs of negatively stained samples confirmed that isolated membranes are tightly packed with round complexes, about 7 nm in diameter, with a central, stain-filled 2 nm pore; a local two-dimensional crystalline arrangement in the form of small patches can be detected by tomographic reconstruction (Burghardt et al., 2007). The comparison of the nucleotide and amino acid sequence of Imp1227 with public databases showed no reliable similarities with known proteins. Using secondary structure prediction and molecular modelling, a single α-helical hydrophobic transmembrane segment (>20 aas in length) is present; for the oligomer, a ring-shaped nonamer with a central 2 nm pore is a likely arrangement.

The proposed transport reaction catalyzed by Imp1227 is:

small molecules (out) ⇌ small molecules (in)